glutathione-mediated detoxification I

9 reactions in ModelSEED biochemistry, ordered through shared intermediates.

1. RX:glutathione R-transferase (rxn19876): GSH + RX <=> H+ + Halide + S-Substituted-Glutathione. EC 2.5.1.18
2. RXN-6641.c (rxn24182): H2O + S-Substituted-Glutathione <=> L-Glutamate + CPD-6262. EC 3.4.19.9
3. RXN-6642.c (rxn24184): H2O + CPD-6262 <=> Glycine + S-Substituted-L-Cysteines. EC 3.4.11.2
4. cysteine-S-conjugate N-acetyltransferase (rxn17484): Acetyl-CoA + S-Substituted-L-Cysteines <=> CoA + H+ + S-Substituted-N-Acetyl-L-Cysteines. EC 2.3.1.80
5. unnamed reaction (rxn44493): NH3 + Pyruvate => H2O + 2-iminopropanoate
6. unnamed reaction (rxn41492): Dehydroalanine <=> 2-iminopropanoate. dG'0 0.0 +/- 0.0 kcal/mol (eQuilibrator)
7. unnamed reaction (rxn44159): H2O [inside] + ATP [inside] + S-Substituted-Glutathione [inside] => ADP [inside] + Phosphate [inside] + H+ [inside] + S-Substituted-Glutathione [outside]. dG'0 -6.3 +/- 0.1 kcal/mol (eQuilibrator)
8. unnamed reaction (rxn44299): Acetyl-CoA + S-Substituted-L-Cysteines <=> CoA + H+ + Mercapturic acid
9. unnamed reaction (rxn47189): S-Substituted-L-Cysteines <=> Dehydroalanine + Thiols

Classes: Degradation/Utilization/Assimilation-Other; Detoxification; Degradation/Utilization/Assimilation